VPS inhibitor protein D
KEGG ortholog K15477
Symbol: vipD

Pathways:
* Legionellosis (map05134)
